Organism: Saccharolobus islandicus (strain Y.G.57.14 / Yellowstone #1) (Sulfolobus islandicus)

Sub-pathway: spermidine from putrescine
Step 1 of 1: Polyamine aminopropyltransferase, gene speE (YG5714_1380), UniProt C3NEA8, EC 2.5.1.16
  S-adenosyl 3-(methylsulfanyl)propylamine + putrescine = S-methyl-5'-thioadenosine + spermidine + H(+) [RHEA:12721]
  Location: Cytoplasm
  Function: Catalyzes the irreversible transfer of a propylamine group from the amino donor S-adenosylmethioninamine (decarboxy-AdoMet) to putrescine (1,4-diaminobutane) to yield spermidine.
  Evidence for the pathway: by sequence model

Pathway: spermidine biosynthesis (amine and polyamine biosynthesis) in Saccharolobus islandicus (strain Y.G.57.14 / Yellowstone #1) (Sulfolobus islandicus).
